LIM2 (Homo sapiens): relations recorded in Comparative Toxicogenomics Database
Pathway Commons computed the links between genes from records about chemicals. Many just mean that two genes share a chemical or a treatment in the cited papers.

LIM2 has its expression controlled by NOG [PMID 27188386]; PPARA [PMID 19710929].
LIM2 is affected by 2,3,7,8-tetrachlorodibenzodioxine [PMID 20106945, 21632981]; benzo[a]pyrene [PMID 20106945, 21632981, 21871943, 22316170, 27901495]; clothianidin [PMID 31626844]; dorsomorphin [PMID 27188386]; entinostat [PMID 26272509, 27188386]; mercury dibromide [PMID 27188386]; methylmercury chloride [PMID 23103053, 28001369]; panobinostat [PMID 27188386]; phenylmercury acetate [PMID 26272509, 27188386]; pirinixic acid [PMID 19710929]; quercetin [PMID 21632981]; trichostatin A [PMID 24935251, 26272509, 27188386]; valproic acid [PMID 23179753, 24383497, 26272509, 27188386, 28001369, 29154799]; vorinostat [PMID 27188386].